LPA4-mediated signaling events
Signed pathway graph from NCI-PID. Organism: Homo sapiens.

DAG activates or gives rise to (+) PRKCE
PRKCE activates or gives rise to (+) Adenylyl Cyclase
Adenylyl Cyclase promotes (+) cAMP biosynthetic process (process)
LPA/LPA4 is a complex of LPA, LPAR4
LPA/LPA4 activates or gives rise to (+) RPS6KA5; Gs family
Gs family activates transcription of (+) cAMP
cAMP activates or gives rise to (+) PRKACA
cAMP promotes (+) cAMP biosynthetic process (process); positive regulation of transcription (process)
PRKACA activates or gives rise to (+) CREB1
MAPKKK cascade activates or gives rise to (+) RPS6KA5
RPS6KA5 activates or gives rise to (+) CREB1
CREB1 promotes (+) positive regulation of transcription (process)

Genes (6): CREB1, LPA, LPAR4, PRKACA, PRKCE, RPS6KA5